CLIC3 protein (gene CLIC3, UniProt A6QL90, BMDBP01842)

Organism: Bos taurus
Type: enzyme
General function: Involved in voltage-gated chloride channel activity

Associated metabolites
Chlorine